methylmercury II
Homo sapiens, Comparative Toxicogenomics Database, MeSH C030957

Methylmercury II results in increased expression of mRNA:
- ACTN1, CLIC4, CTNNA1, CTNNB1, CXCR4, ITGA4, ITGAL, ITGB2, JAM3, MAPK14, NF1, PARD6B, PIK3CA, PIK3CB, PIK3CG, PTEN, PTPN11, RASSF5, ROCK1, ROCK2, VAV3 (PMID 26314263)

Methylmercury II results in decreased expression of mRNA:
- ABI3, ANG, CDK5R1, CLDN14, LAMB1, MAPK12, PLCG1, PLCG2, PLPP1, SEMA4F, SPHK1, THY1 (PMID 26314263)

Methylmercury II affects the expression of mRNA:
- CXCL8, MYL5 (PMID 26314263)

Effects on cell and tissue processes:
- methylmercury II inhibits the reaction [CXCL12 protein results in increased cell chemotaxis], in Jurkat Cells (PMID 26314263)
- methylmercury II results in decreased cell population proliferation, in Embryo, Mammalian, Stem Cells (PMID 31711903)
- methylmercury II results in decreased neural crest cell migration, in Neural Stem Cells, Cell Line (PMID 26238599)
